2-amino-1-hydroxyethylphosphonate dioxygenase (glycine-forming)
Rhea reaction RHEA:41444

Enzyme classification: EC 1.13.11.78, 2-amino-1-hydroxyethylphosphonate dioxygenase (glycine-forming)
Equation: (1R)-(2-amino-1-hydroxyethyl)phosphonate + O2 = glycine + phosphate + 2 H(+)
Left side:
- (1R)-(2-amino-1-hydroxyethyl)phosphonate: CHEBI:141612; formula C2H8NO4P, charge 0; SMILES [NH3+]C[C@H](O)P(=O)([O-])O
- O2 [dioxygen]: CHEBI:15379; formula O2, charge 0; SMILES O=O
Right side:
- glycine [glycine zwitterion]: CHEBI:57305; formula C2H5NO2, charge 0; SMILES [NH3+]CC(=O)[O-]
- phosphate [hydrogenphosphate]: CHEBI:43474; formula HO4P, charge -2; SMILES O=P([O-])([O-])O
- 2 x H(+) [hydron]: CHEBI:15378; formula H, charge 1; SMILES [H+]
Reaction SMILES (left to right): [NH3+]C[C@H](O)P(=O)([O-])O.O=O>>[NH3+]CC(=O)[O-].O=P([O-])([O-])O.[H+].[H+]
Status: approved, chemically balanced.
Cross-references: MetaCyc RXN-15310; KEGG R10722

Enzymes curated in Swiss-Prot (2 proteins, 2 organisms):
- Gimesia maris (strain ATCC 29201 / DSM 8797 / 534-30) (Planctomyces maris): phnZ1, Hydroxymethylphosphonate dioxygenase (P0DX12; experimental; PMID:30810303)
- Uncultured bacterium HF130_AEPn_1: phnZ, 2-amino-1-hydroxyethylphosphonate dioxygenase (glycine-forming) (D0E8I5; experimental; PMID:22564006, PMID:24198335, PMID:24706911)

Literature: PMID:30810303, PMID:22564006, PMID:24706911, PMID:24198335
